# hsa-miR-3660

Organism: Mus musculus
Source: miRTarBase
Content: experimentally tested microRNA to target interactions; genes are those of the organism named

Weak evidence from HITS-CLIP聽, PMID 24038734 (1):
Ints2
